Myotubularin-related protein 2 (gene MTMR2, UniProt Q13614, HMDBP11837)

Organism: Homo sapiens
EC: 3.1.3.95
Specific function: Phosphatase that acts on lipids with a phosphoinositol headgroup. Has phosphatase activity towards phosphatidylinositol 3-phosphate and phosphatidylinositol 3,5-bisphosphate.

Reactions
reaction R00118 (experimental data)
reaction R00872 (experimental data)
reaction R02706 (experimental data)

Pathways
Fructose and mannose metabolism (map00051)

Associated metabolites
NADP; Water; Phosphate; NAD; Beta-D-Fructose 2-phosphate; D-Fructose; N-Acetylmannosamine; N-Acetyl-D-mannosamine 6-phosphate; Phosphatidylinositol 3,4,5-trisphosphate

Gene Ontology
Biological process: negative regulation of receptor catabolic process; phosphatidylinositol dephosphorylation; inositol phosphate dephosphorylation; phosphatidylinositol biosynthetic process; dendritic spine maintenance; negative regulation of excitatory postsynaptic membrane potential; peptidyl-tyrosine dephosphorylation; negative regulation of receptor internalization; protein tetramerization; positive regulation of early endosome to late endosome transport; regulation of excitatory postsynaptic membrane potential; small molecule metabolic process
Cellular component: cytosol; vacuolar membrane; synaptic membrane; postsynaptic density; synaptic vesicle; early endosome membrane; axon; nucleus
Molecular function: protein tyrosine/serine/threonine phosphatase activity; protein tyrosine phosphatase activity